Relations of Homo sapiens ALDH6A1 in Comparative Toxicogenomics Database, through Pathway Commons
This database curates links between chemicals and genes. Its gene-to-gene pairs are inferred by rule, often only because both genes are linked to the same chemical, so the cited papers may not show a direct effect.

ALDH6A1 has its expression controlled by FGF2 [PMID 37664457]; PPARA [PMID 19710929]; TGFB1 [PMID 30165855]; TP53 [PMID 19363521].
ALDH6A1 is affected by 17beta-estradiol [PMID 30165855]; 2,3,7,8-tetrachlorodibenzodioxine [PMID 17101203, 18178546, 19770486, 20959002, 21215274, 33387578]; 2,3-dimethoxynaphthalene-1,4-dione [PMID 17547211]; 2-methylcholine [PMID 21179406]; 4,4'-sulfonyldiphenol [PMID 34186270]; 5-aza-2'-deoxycytidine [PMID 19363521]; Arsenic Trioxide [PMID 17547211]; Heliotrine [PMID 26100227]; Mercury [PMID 17547211]; N(alpha)-methyl-L-tryptophan [PMID 31054353]; O-methyleugenol [PMID 32234424]; Senkirkine [PMID 26100227]; Vitamin E [PMID 19244175]; Zinc deficiency [PMID 22171008]; aflatoxin B1 [PMID 19770486, 20106945, 22100608, 27153756]; all-trans-retinoic acid [PMID 23774253, 33167477]; antimony(0) [PMID 17547211]; aristolochic acid A [PMID 33212167]; atrazine [PMID 22378314]; avobenzone [PMID 31016361]; benzo[a]pyrene [PMID 21632981, 26238291, 32234424]; bisphenol A [PMID 21786754, 30903817, 34186270, 37567409]; bisphenol F [PMID 34186270]; bortezomib [PMID 20977926]; butanal [PMID 26079696].
ALDH6A1 is affected by cadmium atom [PMID 17547211]; cadmium dichloride [PMID 17547211, 24527689]; copper(II) sulfate [PMID 19549813]; cyclosporin A [PMID 20106945, 21163907, 21632981, 25562108]; dipotassium bis[mu-tartrato(4-)]diantimonate(2-) trihydrate [PMID 17547211]; fenofibrate [PMID 24752549]; gemcitabine [PMID 17039268]; glycidyl methacrylate [PMID 36641056]; hydrogen peroxide [PMID 18951874, 20044591, 21179406]; ivermectin [PMID 32959892]; menadione [PMID 20044591]; mercury dichloride [PMID 27188386]; methylisothiazolinone [PMID 31629900]; motexafin gadolinium [PMID 16357179]; nickel atom [PMID 24768652, 25583101]; niclosamide [PMID 36318118]; ozone [PMID 35430440]; paracetamol [PMID 25704631, 29067470]; pentanal [PMID 26079696]; perfluorononanoic acid [PMID 32588087]; perfluorooctanoic acid [PMID 26879310]; pirinixic acid [PMID 19710929]; quercetin [PMID 21632981]; senecionine [PMID 26100227]; silicon dioxide [PMID 25351596, 25895662].
ALDH6A1 is affected by sodium arsenite [PMID 34032870]; tert-butyl hydroperoxide [PMID 15336504]; thapsigargin [PMID 22378314]; thimerosal [PMID 27188386]; tunicamycin [PMID 22378314]; urethane [PMID 28818685]; valproic acid [PMID 25979313, 26272509]; vorinostat [PMID 27188386]; zinc acetate [PMID 16357179].